(2R,6R,2'R,6'R)-(2,2'-bis(4-hydroxy-3-methyl-2-butenyl)-gamma,gamma-carotene) (cpd35455) in ModelSEED biochemistry

formula C50H72O2, charge 0, mass 705.118; SMILES C=C1CC[C@H](C/C=C(\C)CO)C(C)(C)[C@@H]1/C=C/C(C)=C/C=C/C(C)=C/C=C/C=C(C)/C=C/C=C(C)/C=C/[C@@H]1C(=C)CC[C@H](C/C=C(\C)CO)C1(C)C; InChIKey XFXHBQLETDDGGF-XUYZKQIISA-N

Synonyms: dehydrogenans-P439; sarcinaxanthin

MetaCyc CPD-20670

Formed in:
- flavuxanthin => (2R,6R,2'R,6'R)-(2,2'-bis(4-hydroxy-3-methyl-2-butenyl)-gamma,gamma-carotene) (rxn40690, EC 5.5.1.M10)
Consumed in:
- UDP-glucose + (2R,6R,2'R,6'R)-(2,2'-bis(4-hydroxy-3-methyl-2-butenyl)-gamma,gamma-carotene) <=> UDP + H+ + sarcinaxanthin beta-D-glucoside (rxn41571, EC 2.4.1.M35)